EC 5.5.1.4, inositol-3-phosphate synthase (SABIO-RK enzyme)
Other names: 1D-myo-inositol-3-phosphate lyase (isomerizing); myo-inositol-1-phosphate synthase; D-glucose 6-phosphate cycloaldolase; inositol 1-phosphate synthatase; glucose 6-phosphate cyclase; inositol 1-phosphate synthetase; glucose-6-phosphate inositol monophosphate cycloaldolase; glucocycloaldolase; 1L-myo-inositol-1-phosphate lyase (isomerizing)
Class: Isomerases > Intramolecular lyases > Intramolecular lyases

Reactions measured:
- 1D-myo-Inositol 3-phosphate <-> D-Glucose 6-phosphate